Category: Micrsome
Organism: Homo sapiens
Source: TopDB, membrane

Members (4):
1. ALDH3A2, HMOX2, PGRMC1, UGT2B10